Enzyme: asperlicin C monooxygenase
EC 1.14.13.216
Class: Oxidoreductases > Acting on paired donors, with incorporation or reduction of molecular oxygen > With NADH or NADPH as one donor, and incorporation of one atom of oxygen into the other donor
Systematic name: asperlicin C,NAD(P)H:oxygen oxidoreductase
Also called: AspB

[Reaction]
- asperlicin C + NAD(P)H + H+ + O2 = asperlicin E + NAD(P)+ + H2O

[Reactions in KEGG]
- Asperlicin C + NADH + H+ + Oxygen <=> Asperlicin E + NAD+ + H2O (R11156)
- Asperlicin C + NADPH + H+ + Oxygen <=> Asperlicin E + NADP+ + H2O (R11157)

[Substrates]
- asperlicin C; NADH; NADPH; H+; O2

[Products]
- asperlicin E; NAD+; NADP+; H2O

[Comment]
- The enzyme, characterized from the fungus Aspergillus alliaceus, contains an FAD cofactor. The enzyme inserts a hydroxyl group, leading to formation of a N-C bond that creates an additional cycle between the bicyclic indole and the tetracyclic core moieties, resulting in the heptacyclic asperlicin E.

[History]
- EC 1.14.13.216 created 2016

[References]
- Haynes SW et al. Assembly of asperlicin peptidyl alkaloids from anthranilate and tryptophan: a two-enzyme pathway generates heptacyclic scaffold complexity in asperlicin E. J Am Chem Soc 134:17444-7 (2012) PMID:23030663
